# ervogastat
Type: synthetic organic

Targets:
diacylglycerol O-acyltransferase 2 [Dgat2] (inhibitor, inhibition; pIC50 6.1; rat; PMID 36322383)
diacylglycerol O-acyltransferase 2 [DGAT2] (inhibitor, inhibition; pIC50 7.8; human; PMID 36322383)